Organism: Saccharomyces cerevisiae S288C
EC: 2.7.4.10
Location: Mitochondrion
General function: Involved in ATP binding
Specific function: This small ubiquitous enzyme is essential for maintenance and cell growth

## Pathways
Purine metabolism (ec00230)

## Reactions
Adenosine monophosphate + Adenosine triphosphate <=> ADP
Adenosine monophosphate + GTP <=> ADP + Guanosine diphosphate
Adenosine monophosphate + ITP <=> IDP + ADP

## Metabolites
Adenosine monophosphate; Adenosine triphosphate; Guanosine diphosphate; GTP; ITP; IDP; ADP

## Gene Ontology
Function: catalytic activity; phosphotransferase activity, phosphate group as acceptor; transferase activity; nucleobase, nucleoside, nucleotide kinase activity; adenylate kinase activity; transferase activity, transferring phosphorus-containing groups; binding; nucleoside binding; purine nucleoside binding; adenyl nucleotide binding; adenyl ribonucleotide binding; ATP binding; kinase activity; nucleotide kinase activity
Process: metabolic process; nitrogen compound metabolic process; cellular nitrogen compound metabolic process; nucleobase, nucleoside, nucleotide and nucleic acid metabolic process

## References
PMID 1587477, PMID 1620094, PMID 9169868, PMID 17322287, PMID 14562106

Protein: Adenylate kinase 2 (ADK2, YER170W, UniProt P26364); also called AK 2, ATP-AMP transphosphorylase 2